Celastrol ameliorates vascular neointimal hyperplasia through Wnt5a-involved autophagy
Celastrol ameliorates vascular neointimal hyperplasia through Wnt5a-involved autophagy. Ya-Ning Shi, et al. Int J Biol Sci. 2021;17(10):2561-2575. PMC8315023, F7

Graphical summary illustrating the inhibitory effect of celastrol on restenosis. Celastrol promotes autophagy-induced degradation of complexes of c-MYC and p62 by impeding Wnt5a/PKC/mTOR signaling pathway, thereby inhibiting abnormal VSMCs proliferation and vascular restenosis.

Possible Homo sapiens genes, matched automatically to the figure's text: WNT5A, PRRT2, PRKCA, PRKCB, PRKCD, PRKCE, PRKCG, PRKCH, PRKCI, PRKCQ, PRKCZ, PRKD3, MTOR, GTF2H1, SQSTM1, KHDRBS1, NUP62, DCTN4, MYC, DYNLL1, MAP1LC3A
